Pathway figure: Summary of the three-way interaction among AMPK, SIRT1, and eNOS.Notes: AMPK and SIRT1 exhibit a bidirectional interaction in response to cellular energy status and regulate lipid metabolism and inflammatory status
Paper: Interaction between leucine and phosphodiesterase 5 inhibition in modulating insulin sensitivity and lipid metabolism. Lizhi Fu, et al. Diabetes Metab Syndr Obes. 2015;8:227-239. PMC4427070, F12
Automatic matches of the figure's words to Homo sapiens gene names (unchecked): SIRT1, PPARA, FAS, IL6
Automatic matches of the figure's words to Mus musculus gene names (unchecked): Sirt1, Ppara, Acc, Fas, Scd1, Il6

Caption: Summary of the three-way interaction among AMPK, SIRT1, and eNOS.Notes: AMPK and SIRT1 exhibit a bidirectional interaction in response to cellular energy status and regulate lipid metabolism and inflammatory status. The eNOS–NO–cGMP pathway merges with the AMPK/SIRT1 pathway through activation of eNOS by AMPK phosphorylation of Ser1177 and by SIRT1 deacetylation of Lys 496 and 506. SIRT1, in turn, is stimulated by the eNOS-mediated increase in NO, thus creating a three-component loop. While HFD or caloric excess inhibit the AMPK/SIRT1 pathway and consecutively eNOS activity, caloric excess or leucine act as activators of this pathway. PDE5-inhibitors increase eNOS activity by yet unknown mechanisms, thereby also indirectly stimulating AMPK/SIRT1 downstream effects. In addition, PDE5-inhibitors increase cGMP levels and consecutively PKG, which also regulates inflammation. Thus, leucine combined with PDE5-inhibitors act together to reverse the inhibitory effects of HFD and caloric excess on the AMPK/SIRT1 pathway.Abbreviations: eNOS, endothelial nitric oxide synthase; AMPK, AMP-activated protein kinase; NO, nitric oxide; PKG, cGMP-activated protein kinase; HFD, high-fat diet; PDE5, phosphodiesterase 5 inhibition; PGC1α, peroxisome proliferator-activated receptor γ co-activator α; PPARα, peroxisome proliferator-activated receptor alpha; SCD1, stearoyl-CoA desaturase-1; ACC, acetyl CoA carboxylase; FAS, fatty acid synthase; TNFα, tumor necrosis factor alpha; NFκβ, nuclear factor-kappaB; MCP1, monocyte chemotactic protein 1; IL-1β, interleukin-1 beta; IL-6, interleukin 6; FA, fatty acid.
